Deacylation: reactions of human microbiome metabolites

Source: MiMeDB, the Microbial Metabolites Database

Reactions (main precursor => main product):
CL(16:1(9Z)/18:0/16:1(11Z)/18:0) => 2-MLCL(16:1(9Z)/0:0/16:1(11Z)/18:0); enzyme: Cardiolipin-specific deacylase 1, mitochondrial; found in 2 microbes, among them Saccharomyces cerevisiae, Schizosaccharomyces pombe; source RHEA
CL(16:1(9Z)/18:0/16:1(9Z)/18:0) => 2-MLCL(16:1(9Z)/0:0/16:1(9Z)/18:0); enzyme: Cardiolipin-specific deacylase 1, mitochondrial; found in 2 microbes, among them Saccharomyces cerevisiae, Schizosaccharomyces pombe; source RHEA
CL(16:1(9Z)/18:0/18:0/18:0) => 2-MLCL(16:1(9Z)/0:0/18:0/18:0); enzyme: Cardiolipin-specific deacylase 1, mitochondrial; found in 2 microbes, among them Saccharomyces cerevisiae, Schizosaccharomyces pombe; source RHEA
CL(16:1(9Z)/18:0/18:0/18:1(11Z)) => 2-MLCL(16:1(9Z)/0:0/18:0/18:1(11Z)); enzyme: Cardiolipin-specific deacylase 1, mitochondrial; found in 2 microbes, among them Saccharomyces cerevisiae, Schizosaccharomyces pombe; source RHEA
CL(16:1(9Z)/18:0/18:0/18:1(9Z)) => 2-MLCL(16:1(9Z)/0:0/18:0/18:1(9Z)); enzyme: Cardiolipin-specific deacylase 1, mitochondrial; found in 2 microbes, among them Saccharomyces cerevisiae, Schizosaccharomyces pombe; source RHEA
CL(16:1(9Z)/18:0/18:0/20:0) => 2-MLCL(16:1(9Z)/0:0/18:0/20:0); enzyme: Cardiolipin-specific deacylase 1, mitochondrial; found in 2 microbes, among them Saccharomyces cerevisiae, Schizosaccharomyces pombe; source RHEA
CL(16:1(9Z)/18:0/18:0/20:1(11Z)) => 2-MLCL(16:1(9Z)/0:0/18:0/20:1(11Z)); enzyme: Cardiolipin-specific deacylase 1, mitochondrial; found in 2 microbes, among them Saccharomyces cerevisiae, Schizosaccharomyces pombe; source RHEA
CL(16:1(9Z)/18:0/18:0/20:1(13Z)) => 2-MLCL(16:1(9Z)/0:0/18:0/20:1(13Z)); enzyme: Cardiolipin-specific deacylase 1, mitochondrial; found in 2 microbes, among them Saccharomyces cerevisiae, Schizosaccharomyces pombe; source RHEA
CL(16:1(9Z)/18:0/18:1(11Z)/18:1(11Z)) => 2-MLCL(16:1(9Z)/0:0/18:1(11Z)/18:1(11Z)); enzyme: Cardiolipin-specific deacylase 1, mitochondrial; found in 2 microbes, among them Saccharomyces cerevisiae, Schizosaccharomyces pombe; source RHEA
CL(16:1(9Z)/18:0/18:1(11Z)/18:1(9Z)) => 2-MLCL(16:1(9Z)/0:0/18:1(11Z)/18:1(9Z)); enzyme: Cardiolipin-specific deacylase 1, mitochondrial; found in 2 microbes, among them Saccharomyces cerevisiae, Schizosaccharomyces pombe; source RHEA
CL(16:1(9Z)/18:0/18:1(11Z)/20:0) => 2-MLCL(16:1(9Z)/0:0/18:1(11Z)/20:0); enzyme: Cardiolipin-specific deacylase 1, mitochondrial; found in 2 microbes, among them Saccharomyces cerevisiae, Schizosaccharomyces pombe; source RHEA
CL(16:1(9Z)/18:0/18:1(11Z)/20:1(11Z)) => 2-MLCL(16:1(9Z)/0:0/18:1(11Z)/20:1(11Z)); enzyme: Cardiolipin-specific deacylase 1, mitochondrial; found in 2 microbes, among them Saccharomyces cerevisiae, Schizosaccharomyces pombe; source RHEA
CL(16:1(9Z)/18:0/18:1(11Z)/20:1(13Z)) => 2-MLCL(16:1(9Z)/0:0/18:1(11Z)/20:1(13Z)); enzyme: Cardiolipin-specific deacylase 1, mitochondrial; found in 2 microbes, among them Saccharomyces cerevisiae, Schizosaccharomyces pombe; source RHEA
CL(16:1(9Z)/18:0/18:1(9Z)/18:1(11Z)) => 2-MLCL(16:1(9Z)/0:0/18:1(9Z)/18:1(11Z)); enzyme: Cardiolipin-specific deacylase 1, mitochondrial; found in 2 microbes, among them Saccharomyces cerevisiae, Schizosaccharomyces pombe; source RHEA
CL(16:1(9Z)/18:0/18:1(9Z)/18:1(9Z)) => 2-MLCL(16:1(9Z)/0:0/18:1(9Z)/18:1(9Z)); enzyme: Cardiolipin-specific deacylase 1, mitochondrial; found in 2 microbes, among them Saccharomyces cerevisiae, Schizosaccharomyces pombe; source RHEA
CL(16:1(9Z)/18:0/18:1(9Z)/20:0) => 2-MLCL(16:1(9Z)/0:0/18:1(9Z)/20:0); enzyme: Cardiolipin-specific deacylase 1, mitochondrial; found in 2 microbes, among them Saccharomyces cerevisiae, Schizosaccharomyces pombe; source RHEA
CL(16:1(9Z)/18:0/18:1(9Z)/20:1(11Z)) => 2-MLCL(16:1(9Z)/0:0/18:1(9Z)/20:1(11Z)); enzyme: Cardiolipin-specific deacylase 1, mitochondrial; found in 2 microbes, among them Saccharomyces cerevisiae, Schizosaccharomyces pombe; source RHEA
CL(16:1(9Z)/18:0/18:1(9Z)/20:1(13Z)) => 2-MLCL(16:1(9Z)/0:0/18:1(9Z)/20:1(13Z)); enzyme: Cardiolipin-specific deacylase 1, mitochondrial; found in 2 microbes, among them Saccharomyces cerevisiae, Schizosaccharomyces pombe; source RHEA
CL(16:1(9Z)/18:1(11Z)/16:1(11Z)/18:1(11Z)) => 2-MLCL(16:1(9Z)/0:0/16:1(11Z)/18:1(11Z)); enzyme: Cardiolipin-specific deacylase 1, mitochondrial; found in 2 microbes, among them Saccharomyces cerevisiae, Schizosaccharomyces pombe; source RHEA
CL(16:1(9Z)/18:1(11Z)/16:1(11Z)/18:1(9Z)) => 2-MLCL(16:1(9Z)/0:0/16:1(11Z)/18:1(9Z)); enzyme: Cardiolipin-specific deacylase 1, mitochondrial; found in 2 microbes, among them Saccharomyces cerevisiae, Schizosaccharomyces pombe; source RHEA
CL(16:1(9Z)/18:1(11Z)/16:1(9Z)/18:1(11Z)) => 2-MLCL(16:1(9Z)/0:0/16:1(9Z)/18:1(11Z)); enzyme: Cardiolipin-specific deacylase 1, mitochondrial; found in 2 microbes, among them Saccharomyces cerevisiae, Schizosaccharomyces pombe; source RHEA
CL(16:1(9Z)/18:1(11Z)/16:1(9Z)/18:1(9Z)) => 2-MLCL(16:1(9Z)/18:1(11Z)/16:1(9Z)/0:0); enzyme: Cardiolipin-specific deacylase 1, mitochondrial; found in 2 microbes, among them Saccharomyces cerevisiae, Schizosaccharomyces pombe; source RHEA
CL(16:1(9Z)/18:1(11Z)/18:1(11Z)/18:1(11Z)) => 2-MLCL(16:1(9Z)/0:0/18:1(11Z)/18:1(11Z)); enzyme: Cardiolipin-specific deacylase 1, mitochondrial; found in 2 microbes, among them Saccharomyces cerevisiae, Schizosaccharomyces pombe; source RHEA
CL(16:1(9Z)/18:1(11Z)/18:1(11Z)/18:1(9Z)) => 2-MLCL(16:1(9Z)/0:0/18:1(11Z)/18:1(9Z)); enzyme: Cardiolipin-specific deacylase 1, mitochondrial; found in 2 microbes, among them Saccharomyces cerevisiae, Schizosaccharomyces pombe; source RHEA
CL(16:1(9Z)/18:1(11Z)/18:1(11Z)/20:0) => 2-MLCL(16:1(9Z)/0:0/18:1(11Z)/20:0); enzyme: Cardiolipin-specific deacylase 1, mitochondrial; found in 2 microbes; source RHEA
CL(16:1(9Z)/18:1(11Z)/18:1(11Z)/20:1(11Z)) => 2-MLCL(16:1(9Z)/0:0/18:1(11Z)/20:1(11Z)); enzyme: Cardiolipin-specific deacylase 1, mitochondrial; found in 2 microbes, among them Saccharomyces cerevisiae, Schizosaccharomyces pombe; source RHEA
CL(16:1(9Z)/18:1(11Z)/18:1(11Z)/20:1(13Z)) => 2-MLCL(16:1(9Z)/0:0/18:1(11Z)/20:1(13Z)); enzyme: Cardiolipin-specific deacylase 1, mitochondrial; found in 2 microbes; source RHEA
CL(16:1(9Z)/18:1(11Z)/18:1(9Z)/18:1(11Z)) => 2-MLCL(16:1(9Z)/0:0/18:1(9Z)/18:1(11Z)); enzyme: Cardiolipin-specific deacylase 1, mitochondrial; found in 2 microbes, among them Saccharomyces cerevisiae, Schizosaccharomyces pombe; source RHEA
CL(16:1(9Z)/18:1(11Z)/18:1(9Z)/18:1(9Z)) => 2-MLCL(16:1(9Z)/0:0/18:1(9Z)/18:1(9Z)); enzyme: Cardiolipin-specific deacylase 1, mitochondrial; found in 2 microbes, among them Saccharomyces cerevisiae, Schizosaccharomyces pombe; source RHEA
CL(16:1(9Z)/18:1(11Z)/18:1(9Z)/20:0) => 2-MLCL(16:1(9Z)/0:0/18:1(9Z)/20:0); enzyme: Cardiolipin-specific deacylase 1, mitochondrial; found in 2 microbes, among them Saccharomyces cerevisiae, Schizosaccharomyces pombe; source RHEA
CL(16:1(9Z)/18:1(11Z)/18:1(9Z)/20:1(11Z)) => 2-MLCL(16:1(9Z)/0:0/18:1(9Z)/20:1(11Z)); enzyme: Cardiolipin-specific deacylase 1, mitochondrial; found in 2 microbes, among them Saccharomyces cerevisiae, Schizosaccharomyces pombe; source RHEA
CL(16:1(9Z)/18:1(11Z)/18:1(9Z)/20:1(13Z)) => 2-MLCL(16:1(9Z)/0:0/18:1(9Z)/20:1(13Z)); enzyme: Cardiolipin-specific deacylase 1, mitochondrial; found in 2 microbes, among them Saccharomyces cerevisiae, Schizosaccharomyces pombe; source RHEA
CL(16:1(9Z)/18:1(9Z)/14:0/14:0) => 2-MLCL(16:1(9Z)/0:0/14:0/16:1(9Z)); enzyme: Cardiolipin-specific deacylase 1, mitochondrial; found in 2 microbes, among them Saccharomyces cerevisiae, Schizosaccharomyces pombe; source RHEA
CL(16:1(9Z)/18:1(9Z)/14:0/16:1(9Z)) => 2-MLCL(16:1(9Z)/0:0/14:0/16:1(9Z)); enzyme: Cardiolipin-specific deacylase 1, mitochondrial; found in 2 microbes, among them Saccharomyces cerevisiae, Schizosaccharomyces pombe; source RHEA
CL(16:1(9Z)/18:1(9Z)/14:0/18:1(9Z)) => 2-MLCL(16:1(9Z)/0:0/14:0/18:1(9Z)); enzyme: Cardiolipin-specific deacylase 1, mitochondrial; found in 2 microbes, among them Saccharomyces cerevisiae, Schizosaccharomyces pombe; source RHEA
CL(16:1(9Z)/18:1(9Z)/16:1(11Z)/18:1(11Z)) => 2-MLCL(16:1(9Z)/0:0/16:1(11Z)/18:1(11Z)); enzyme: Cardiolipin-specific deacylase 1, mitochondrial; found in 2 microbes, among them Saccharomyces cerevisiae, Schizosaccharomyces pombe; source RHEA
CL(16:1(9Z)/18:1(9Z)/16:1(11Z)/18:1(9Z)) => 2-MLCL(16:1(9Z)/0:0/16:1(11Z)/18:1(9Z)); enzyme: Cardiolipin-specific deacylase 1, mitochondrial; found in 2 microbes, among them Saccharomyces cerevisiae, Schizosaccharomyces pombe; source RHEA
CL(16:1(9Z)/18:1(9Z)/16:1(9Z)/14:0) => 2-MLCL(16:1(9Z)/18:1(9Z)/16:1(9Z)/0:0); enzyme: Cardiolipin-specific deacylase 1, mitochondrial; found in 2 microbes, among them Saccharomyces cerevisiae, Schizosaccharomyces pombe; source RHEA
CL(16:1(9Z)/18:1(9Z)/16:1(9Z)/17:0cycw7c) => 2-MLCL(16:1(9Z)/18:1(9Z)/16:1(9Z)/0:0); enzyme: Cardiolipin-specific deacylase 1, mitochondrial; found in 2 microbes, among them Saccharomyces cerevisiae, Schizosaccharomyces pombe; source RHEA
CL(16:1(9Z)/18:1(9Z)/16:1(9Z)/18:1(11Z)) => 2-MLCL(16:1(9Z)/18:1(11Z)/16:1(9Z)/0:0); enzyme: Cardiolipin-specific deacylase 1, mitochondrial; found in 2 microbes, among them Saccharomyces cerevisiae, Schizosaccharomyces pombe; source RHEA
CL(16:1(9Z)/18:1(9Z)/16:1(9Z)/18:1(9Z)) => 2-MLCL(16:1(9Z)/0:0/16:1(9Z)/18:1(9Z)); enzyme: Cardiolipin-specific deacylase 1, mitochondrial; found in 2 microbes, among them Saccharomyces cerevisiae, Schizosaccharomyces pombe; source RHEA
CL(16:1(9Z)/18:1(9Z)/16:1(9Z)/19:0cycv8c) => 2-MLCL(16:1(9Z)/18:1(9Z)/16:1(9Z)/0:0); enzyme: Cardiolipin-specific deacylase 1, mitochondrial; found in 2 microbes, among them Saccharomyces cerevisiae, Schizosaccharomyces pombe; source RHEA
CL(16:1(9Z)/18:1(9Z)/17:0cycw7c/16:1(9Z)) => 2-MLCL(16:1(9Z)/18:1(9Z)/17:0cycw7c/0:0); enzyme: Cardiolipin-specific deacylase 1, mitochondrial; found in 2 microbes, among them Saccharomyces cerevisiae, Schizosaccharomyces pombe; source RHEA
CL(16:1(9Z)/18:1(9Z)/17:0cycw7c/17:0cycw7c) => 2-MLCL(16:1(9Z)/18:1(9Z)/17:0cycw7c/0:0); enzyme: Cardiolipin-specific deacylase 1, mitochondrial; found in 2 microbes, among them Saccharomyces cerevisiae, Schizosaccharomyces pombe; source RHEA
CL(16:1(9Z)/18:1(9Z)/17:0cycw7c/18:1(9Z)) => 2-MLCL(16:1(9Z)/18:1(9Z)/17:0cycw7c/0:0); enzyme: Cardiolipin-specific deacylase 1, mitochondrial; found in 2 microbes, among them Saccharomyces cerevisiae, Schizosaccharomyces pombe; source RHEA
CL(16:1(9Z)/18:1(9Z)/18:1(11Z)/18:1(11Z)) => 2-MLCL(16:1(9Z)/0:0/18:1(11Z)/18:1(11Z)); enzyme: Cardiolipin-specific deacylase 1, mitochondrial; found in 2 microbes, among them Saccharomyces cerevisiae, Schizosaccharomyces pombe; source RHEA
CL(16:1(9Z)/18:1(9Z)/18:1(11Z)/18:1(9Z)) => 2-MLCL(16:1(9Z)/0:0/18:1(11Z)/18:1(9Z)); enzyme: Cardiolipin-specific deacylase 1, mitochondrial; found in 2 microbes, among them Saccharomyces cerevisiae, Schizosaccharomyces pombe; source RHEA
CL(16:1(9Z)/18:1(9Z)/18:1(11Z)/20:0) => 2-MLCL(16:1(9Z)/0:0/18:1(11Z)/20:0); enzyme: Cardiolipin-specific deacylase 1, mitochondrial; found in 2 microbes, among them Saccharomyces cerevisiae, Schizosaccharomyces pombe; source RHEA
CL(16:1(9Z)/18:1(9Z)/18:1(11Z)/20:1(11Z)) => 2-MLCL(16:1(9Z)/0:0/18:1(11Z)/20:1(11Z)); enzyme: Cardiolipin-specific deacylase 1, mitochondrial; found in 2 microbes, among them Saccharomyces cerevisiae, Schizosaccharomyces pombe; source RHEA
CL(16:1(9Z)/18:1(9Z)/18:1(11Z)/20:1(13Z)) => 2-MLCL(16:1(9Z)/0:0/18:1(11Z)/20:1(13Z)); enzyme: Cardiolipin-specific deacylase 1, mitochondrial; found in 2 microbes, among them Saccharomyces cerevisiae, Schizosaccharomyces pombe; source RHEA
CL(16:1(9Z)/18:1(9Z)/18:1(9Z)/14:0) => 2-MLCL(16:1(9Z)/0:0/18:1(9Z)/14:0); enzyme: Cardiolipin-specific deacylase 1, mitochondrial; found in 2 microbes, among them Saccharomyces cerevisiae, Schizosaccharomyces pombe; source RHEA
CL(16:1(9Z)/18:1(9Z)/18:1(9Z)/16:1(9Z)) => 2-MLCL(16:1(9Z)/0:0/18:1(9Z)/16:1(9Z)); enzyme: Cardiolipin-specific deacylase 1, mitochondrial; found in 2 microbes, among them Saccharomyces cerevisiae, Schizosaccharomyces pombe; source RHEA
CL(16:1(9Z)/18:1(9Z)/18:1(9Z)/17:0cycw7c) => 2-MLCL(16:1(9Z)/0:0/18:1(9Z)/17:0cycw7c); enzyme: Cardiolipin-specific deacylase 1, mitochondrial; found in 2 microbes, among them Saccharomyces cerevisiae, Schizosaccharomyces pombe; source RHEA
CL(16:1(9Z)/18:1(9Z)/18:1(9Z)/18:1(11Z)) => 2-MLCL(16:1(9Z)/0:0/18:1(9Z)/18:1(11Z)); enzyme: Cardiolipin-specific deacylase 1, mitochondrial; found in 2 microbes, among them Saccharomyces cerevisiae, Schizosaccharomyces pombe; source RHEA
CL(16:1(9Z)/18:1(9Z)/18:1(9Z)/18:1(9Z)) => 2-MLCL(16:1(9Z)/0:0/18:1(9Z)/18:1(9Z)); enzyme: Cardiolipin-specific deacylase 1, mitochondrial; found in 2 microbes, among them Saccharomyces cerevisiae, Schizosaccharomyces pombe; source RHEA
CL(16:1(9Z)/18:1(9Z)/18:1(9Z)/19:0cycv8c) => 2-MLCL(16:1(9Z)/0:0/18:1(9Z)/19:0cycv8c); enzyme: Cardiolipin-specific deacylase 1, mitochondrial; found in 2 microbes, among them Saccharomyces cerevisiae, Schizosaccharomyces pombe; source RHEA
CL(16:1(9Z)/18:1(9Z)/18:1(9Z)/20:0) => 2-MLCL(16:1(9Z)/0:0/18:1(9Z)/20:0); enzyme: Cardiolipin-specific deacylase 1, mitochondrial; found in 2 microbes, among them Saccharomyces cerevisiae, Schizosaccharomyces pombe; source RHEA
CL(16:1(9Z)/18:1(9Z)/18:1(9Z)/20:1(11Z)) => 2-MLCL(16:1(9Z)/0:0/18:1(9Z)/20:1(11Z)); enzyme: Cardiolipin-specific deacylase 1, mitochondrial; found in 2 microbes, among them Saccharomyces cerevisiae, Schizosaccharomyces pombe; source RHEA
CL(16:1(9Z)/18:1(9Z)/18:1(9Z)/20:1(13Z)) => 2-MLCL(16:1(9Z)/0:0/18:1(9Z)/20:1(13Z)); enzyme: Cardiolipin-specific deacylase 1, mitochondrial; found in 2 microbes, among them Saccharomyces cerevisiae, Schizosaccharomyces pombe; source RHEA
CL(16:1(9Z)/18:1(9Z)/19:0cycv8c/16:1(9Z)) => 2-MLCL(16:1(9Z)/18:1(9Z)/19:0cycv8c/0:0); enzyme: Cardiolipin-specific deacylase 1, mitochondrial; found in 2 microbes, among them Saccharomyces cerevisiae, Schizosaccharomyces pombe; source RHEA
CL(16:1(9Z)/18:1(9Z)/19:0cycv8c/18:1(9Z)) => 2-MLCL(16:1(9Z)/18:1(9Z)/19:0cycv8c/0:0); enzyme: Cardiolipin-specific deacylase 1, mitochondrial; found in 2 microbes, among them Saccharomyces cerevisiae, Schizosaccharomyces pombe; source RHEA
CL(16:1(9Z)/18:1(9Z)/19:0cycv8c/19:0cycv8c) => 2-MLCL(16:1(9Z)/18:1(9Z)/19:0cycv8c/0:0); enzyme: Cardiolipin-specific deacylase 1, mitochondrial; found in 2 microbes, among them Saccharomyces cerevisiae, Schizosaccharomyces pombe; source RHEA
CL(16:1(9Z)/19:0/14:0/14:0) => 2-MLCL(16:1(9Z)/0:0/14:0/14:0); enzyme: Cardiolipin-specific deacylase 1, mitochondrial; found in 2 microbes, among them Saccharomyces cerevisiae, Schizosaccharomyces pombe; source RHEA
CL(16:1(9Z)/19:0/16:0/16:0) => 2-MLCL(16:1(9Z)/0:0/16:0/16:0); enzyme: Cardiolipin-specific deacylase 1, mitochondrial; found in 2 microbes, among them Saccharomyces cerevisiae, Schizosaccharomyces pombe; source RHEA
CL(16:1(9Z)/19:0/16:1(9Z)/19:0) => 2-MLCL(16:1(9Z)/0:0/16:1(9Z)/19:0); enzyme: Cardiolipin-specific deacylase 1, mitochondrial; found in 2 microbes, among them Saccharomyces cerevisiae, Schizosaccharomyces pombe; source RHEA
CL(16:1(9Z)/19:0cycv8c/14:0/14:0) => 2-MLCL(16:1(9Z)/19:0cycv8c/14:0/0:0); enzyme: Cardiolipin-specific deacylase 1, mitochondrial; found in 2 microbes, among them Saccharomyces cerevisiae, Schizosaccharomyces pombe; source RHEA
CL(16:1(9Z)/19:0cycv8c/14:0/16:1(9Z)) => 2-MLCL(16:1(9Z)/19:0cycv8c/14:0/0:0); enzyme: Cardiolipin-specific deacylase 1, mitochondrial; found in 2 microbes, among them Saccharomyces cerevisiae, Schizosaccharomyces pombe; source RHEA
CL(16:1(9Z)/19:0cycv8c/14:0/19:0cycv8c) => 2-MLCL(16:1(9Z)/19:0cycv8c/14:0/0:0); enzyme: Cardiolipin-specific deacylase 1, mitochondrial; found in 2 microbes, among them Saccharomyces cerevisiae, Schizosaccharomyces pombe; source RHEA
CL(16:1(9Z)/19:0cycv8c/16:1(9Z)/14:0) => 2-MLCL(16:1(9Z)/0:0/16:1(9Z)/14:0); enzyme: Cardiolipin-specific deacylase 1, mitochondrial; found in 2 microbes, among them Saccharomyces cerevisiae, Schizosaccharomyces pombe; source RHEA
CL(16:1(9Z)/19:0cycv8c/16:1(9Z)/17:0cycw7c) => 2-MLCL(16:1(9Z)/19:0cycv8c/16:1(9Z)/0:0); enzyme: Cardiolipin-specific deacylase 1, mitochondrial; found in 2 microbes, among them Saccharomyces cerevisiae, Schizosaccharomyces pombe; source RHEA
CL(16:1(9Z)/19:0cycv8c/16:1(9Z)/19:0cycv8c) => 2-MLCL(16:1(9Z)/19:0cycv8c/16:1(9Z)/0:0); enzyme: Cardiolipin-specific deacylase 1, mitochondrial; found in 2 microbes, among them Saccharomyces cerevisiae, Schizosaccharomyces pombe; source RHEA
CL(16:1(9Z)/19:0cycv8c/17:0cycw7c/16:1(9Z)) => 2-MLCL(16:1(9Z)/19:0cycv8c/17:0cycw7c/0:0); enzyme: Cardiolipin-specific deacylase 1, mitochondrial; found in 2 microbes, among them Saccharomyces cerevisiae, Schizosaccharomyces pombe; source RHEA
CL(16:1(9Z)/19:0cycv8c/17:0cycw7c/17:0cycw7c) => 2-MLCL(16:1(9Z)/19:0cycv8c/17:0cycw7c/0:0); enzyme: Cardiolipin-specific deacylase 1, mitochondrial; found in 2 microbes, among them Saccharomyces cerevisiae, Schizosaccharomyces pombe; source RHEA
CL(16:1(9Z)/19:0cycv8c/17:0cycw7c/19:0cycv8c) => 2-MLCL(16:1(9Z)/19:0cycv8c/17:0cycw7c/0:0); enzyme: Cardiolipin-specific deacylase 1, mitochondrial; found in 2 microbes, among them Saccharomyces cerevisiae, Schizosaccharomyces pombe; source RHEA
CL(16:1(9Z)/19:0cycv8c/18:1(9Z)/18:1(9Z)) => 2-MLCL(16:1(9Z)/0:0/18:1(9Z)/18:1(9Z)); enzyme: Cardiolipin-specific deacylase 1, mitochondrial; found in 2 microbes; source RHEA
CL(16:1(9Z)/19:0cycv8c/18:1(9Z)/19:0cycv8c) => 2-MLCL(16:1(9Z)/0:0/18:1(9Z)/19:0cycv8c); enzyme: Cardiolipin-specific deacylase 1, mitochondrial; found in 2 microbes, among them Saccharomyces cerevisiae, Schizosaccharomyces pombe; source RHEA
CL(16:1(9Z)/19:0cycv8c/19:0cycv8c/14:0) => 2-MLCL(16:1(9Z)/19:0cycv8c/19:0cycv8c/0:0); enzyme: Cardiolipin-specific deacylase 1, mitochondrial; found in 2 microbes, among them Saccharomyces cerevisiae, Schizosaccharomyces pombe; source RHEA
CL(16:1(9Z)/19:0cycv8c/19:0cycv8c/16:1(9Z)) => 2-MLCL(16:1(9Z)/19:0cycv8c/19:0cycv8c/0:0); enzyme: Cardiolipin-specific deacylase 1, mitochondrial; found in 2 microbes, among them Saccharomyces cerevisiae, Schizosaccharomyces pombe; source RHEA
CL(16:1(9Z)/19:0cycv8c/19:0cycv8c/17:0cycw7c) => 2-MLCL(16:1(9Z)/19:0cycv8c/19:0cycv8c/0:0); enzyme: Cardiolipin-specific deacylase 1, mitochondrial; found in 2 microbes, among them Saccharomyces cerevisiae, Schizosaccharomyces pombe; source RHEA
CL(16:1(9Z)/19:0cycv8c/19:0cycv8c/18:1(9Z)) => 2-MLCL(16:1(9Z)/0:0/19:0cycv8c/18:1(9Z)); enzyme: Cardiolipin-specific deacylase 1, mitochondrial; found in 2 microbes; source RHEA